Published model mus_musculus: Riboflavin metabolism
Organism: an organism that the file does not name
7 reactions.
The model file names no subsystems; reactions are grouped by the subsystem or pathway that their identifiers have in BiGG, VMH, KEGG or MetaCyc, so a group may be only a fragment of its pathway.

1. FAD nucleotidohydrolase
   H2O -> AMP + FMN  (cytosol)

2. ATP:FMN adenylyltransferase
   ATP + FMN -> Pyrophosphate  (cytosol)

3. Riboflavin-5-phosphate phosphohydrolase (acid optimum)
   H2O + FMN -> Riboflavin  (cytosol)

4. ATP:riboflavin 5'-phosphotransferase
   ATP + Riboflavin -> ADP + FMN  (cytosol)

5. Hydroquinone:oxygen oxidoreductase
   Oxygen + 2 p-Benzenediol -> 2 H2O + 2 p-Benzoquinone  (cytosol)

6. pyrimidine phosphatase
   H2O_mt [cytosol] + 5-Amino-6-(5'-phosphoribitylamino)uracil_mt [mitochondria] -> Orthophosphate_mt [mitochondria] + 4-(1-D-Ribitylamino)-5-amino-2,6-dihydroxypyrimidine_mt [mitochondria]

7. pyrimidine phosphatase
   H2O + 5-Amino-6-(5'-phosphoribitylamino)uracil -> 4-(1-D-Ribitylamino)-5-amino-2,6-dihydroxypyrimidine  (cytosol)